RHEA:41688: 1-O-hexadecyl-2-propanoyl-sn-glycero-3-phosphocholine + H2O = 1-O-hexadecyl-sn-glycero-3-phosphocholine + propanoate + H(+)

Left side:
- 1-O-hexadecyl-2-propanoyl-sn-glycero-3-phosphocholine [1-hexadecyl-2-propionyl-sn-glycero-3-phosphocholine]: CHEBI:78367; formula C27H56NO7P, charge 0; SMILES CCCCCCCCCCCCCCCCOC[C@H](COP(=O)([O-])OCC[N+](C)(C)C)OC(=O)CC
- H2O [water]: CHEBI:15377; formula H2O, charge 0; SMILES O
Right side:
- 1-O-hexadecyl-sn-glycero-3-phosphocholine [lysophosphatidylcholine O-16:0/0:0]: CHEBI:64496; formula C24H52NO6P, charge 0; SMILES CCCCCCCCCCCCCCCCOC[C@@H](O)COP(=O)([O-])OCC[N+](C)(C)C
- propanoate [propionate]: CHEBI:17272; formula C3H5O2, charge -1; SMILES CCC(=O)[O-]
- H(+) [hydron]: CHEBI:15378; formula H, charge 1; SMILES [H+]
Reaction SMILES (left to right): CCCCCCCCCCCCCCCCOC[C@H](COP(=O)([O-])OCC[N+](C)(C)C)OC(=O)CC.[H]O[H]>>CCCCCCCCCCCCCCCCOC[C@@H](O)COP(=O)([O-])OCC[N+](C)(C)C.CCC(=O)[O-].[H+]
Status: approved, chemically balanced.
Specific form of: a 1-O-alkyl-2-acyl-sn-glycero-3-phosphocholine + H2O = a 1-O-alkyl-sn-glycero-3-phosphocholine + a fatty acid + H(+) (RHEA:36231)

Enzymes curated in Swiss-Prot (4 proteins, 4 organisms):
- Bos taurus (Bovine): PAFAH2, Platelet-activating factor acetylhydrolase 2, cytoplasmic (P79106; physiological direction left-to-right; experimental; PMID:7673213)
- Homo sapiens (Human): PAFAH2, Platelet-activating factor acetylhydrolase 2, cytoplasmic (Q99487; physiological direction left-to-right; by similarity)
- Mus musculus (Mouse): Pafah2, Platelet-activating factor acetylhydrolase 2, cytoplasmic (Q8VDG7; physiological direction left-to-right; by similarity)
- Rattus norvegicus (Rat): Pafah2, Platelet-activating factor acetylhydrolase 2, cytoplasmic (P83006; physiological direction left-to-right; by similarity)

Literature: PMID:7673213
